Kinetic measurements of one enzymatic reaction
Oryctolagus cuniculus: amine N-methyltransferase (EC 2.1.1.49), INMT (O97972). Source: Amine N-methyltransferases from rabbit liver (PMID 3949799).
  forward direction; tissue liver; rate law Michaelis-Menten; pH 8.5, 37 °C; kcat 0.08333 s^-1, concentration(S-Adenosyl-L-methionine) 3.4e-05 M, Km(Imidazole) 0.0002 M
  forward direction; tissue liver; rate law Michaelis-Menten; pH 8.5, 37 °C; concentration(S-Adenosyl-L-methionine) 3.4e-05 M, kcat 0.1667 s^-1, Km(Imidazole) 0.0051 M

Reaction: S-Adenosyl-L-methionine + Imidazole <-> S-Adenosyl-L-homocysteine + N-Methylimidazole (SABIO-RK)